Reaction: NADP+ + 2-Deoxy-D-glucose 6-phosphate <-> H+ + NADPH + 2-Deoxy-6-phospho-D-glucono-1,5-lactone (SABIO-RK)
MetaNetX Reaction: MNXR133474

Homo sapiens: glucose-6-phosphate dehydrogenase (EC 1.1.1.49).
  2-Deoxy-D-glucose 6-phosphate + NADP+ => 2-Deoxy-6-phospho-D-glucono-1,5-lactone + H+ + NADPH; rate law Michaelis-Menten; pH 7.4, 37 °C; kcat/Km(2-Deoxy-D-glucose 6-phosphate) 4.89e+04 M^-1 s^-1, concentration(2-Deoxy-D-glucose 6-phosphate) 0.0003 to 0.0015 M, Km(2-Deoxy-D-glucose 6-phosphate) 0.00087 ± 6e-05 M, Vmax 0.0002167 mol s^-1 g^-1, kcat 43 s^-1, concentration(NADP+) 1e-05 to 0.0001 M
  NADP+ + 2-Deoxy-D-glucose 6-phosphate => 2-Deoxy-6-phospho-D-glucono-1,5-lactone + NADPH + H+; pH 7.4, 37 °C; Km(NADP+) 3e-05 ± 5e-06 M, concentration(2-Deoxy-D-glucose 6-phosphate) 0.0003 M, concentration(NADP+) 1e-05 to 0.0001 M
  NADP+ + 2-Deoxy-D-glucose 6-phosphate => H+ + NADPH + 2-Deoxy-6-phospho-D-glucono-1,5-lactone; pH 7.4, 37 °C; Km(NADP+) 1e-05 ± 2e-06 M, concentration(2-Deoxy-D-glucose 6-phosphate) 0.0015 M, concentration(NADP+) 1e-05 to 0.0001 M
Mus musculus: glucose-6-phosphate dehydrogenase (EC 1.1.1.49), H6pd (Q8CFX1). Source: Localization and characteristics of hexose 6-phosphate dehydrogenase (glucose dehydrogenase) (PMID 4169027).
  2-Deoxy-D-glucose 6-phosphate + NADP+ => H+ + 2-Deoxy-6-phospho-D-glucono-1,5-lactone + NADPH; tissue liver; pH 7.1, 37 °C; Km(2-Deoxy-D-glucose 6-phosphate) 6.6e-05 M, concentration(NADP+) 0.0002 M
  NADP+ + 2-Deoxy-D-glucose 6-phosphate => NADPH + H+ + 2-Deoxy-6-phospho-D-glucono-1,5-lactone; tissue liver; pH 9.6, 37 °C; concentration(NADP+) 0.0002 M, Km(2-Deoxy-D-glucose 6-phosphate) 0.00589 M
Oncorhynchus mykiss: glucose-6-phosphate dehydrogenase (EC 1.1.1.49), G6PD (A5JNM0). Source: Glucose (hexose 6-phosphate) dehydrogenase in liver of rainbow trout (PMID 4397856).
  NADP+ + 2-Deoxy-D-glucose 6-phosphate => 2-Deoxy-6-phospho-D-glucono-1,5-lactone + NADPH; tissue liver; pH 10, 25 °C; Km(2-Deoxy-D-glucose 6-phosphate) 0.025 M, concentration(NADP+) 0.001 M, specific enz. activity 1.25e-07 katal l^-1
  2-Deoxy-D-glucose 6-phosphate + NADP+ => NADPH + 2-Deoxy-6-phospho-D-glucono-1,5-lactone; tissue liver; pH 7.5, 25 °C; Km(2-Deoxy-D-glucose 6-phosphate) 0.001 M, concentration(NADP+) 0.001 M, specific enz. activity 1.25e-07 katal l^-1
Rattus norvegicus: glucose 1-dehydrogenase (EC 1.1.1.47). Source: Glucose dehydrogenase (hexose 6-phosphate dehydrogenase) and the microsomal electron transport system. Evidence supporting their possible functional relationship (PMID 422533).
  NADP+ + 2-Deoxy-D-glucose 6-phosphate => 2-Deoxy-6-phospho-D-glucono-1,5-lactone + NADPH + H+; tissue liver; rate law Michaelis-Menten; pH 7.5, 37 °C; concentration(NADP+) 2e-05 to 0.0005 M, concentration(2-Deoxy-D-glucose 6-phosphate) 0.005 M, concentration(unknown compound) 1 mg/ml, Km(NADP+) 2.61e-05 M
  2-Deoxy-D-glucose 6-phosphate + NADP+ => H+ + 2-Deoxy-6-phospho-D-glucono-1,5-lactone + NADPH; tissue liver; rate law Michaelis-Menten; pH 7.5, 37 °C; Km(2-Deoxy-D-glucose 6-phosphate) 0.000214 M, concentration(unknown compound) 1 mg/ml, Vmax 3.817e-08 mol s^-1 g^-1, concentration(2-Deoxy-D-glucose 6-phosphate) 0.0002 to 0.005 M, concentration(NADP+) 0.0005 M
Thermotoga maritima: glucose-6-phosphate dehydrogenase (EC 1.1.1.49).
  NADP+ + 2-Deoxy-D-glucose 6-phosphate => NADPH + 2-Deoxy-6-phospho-D-glucono-1,5-lactone + H+; rate law Michaelis-Menten; recombinant; pH 7.4, 80 °C; concentration(NADP+) 0.0005 M, Km(2-Deoxy-D-glucose 6-phosphate) 0.035 M, Vmax 0.0001667 katal g^-1, concentration(2-Deoxy-D-glucose 6-phosphate) 0 to 0.002 M, kcat 1.8e+04 s^-1, kcat/Km(2-Deoxy-D-glucose 6-phosphate) 5e+05 M^-1 s^-1